Curated lipid reactions of one Homo sapiens enzyme (SwissLipids):

1. 1-octadecanoyl-2-(5Z,8Z,11Z,14Z-eicosatetraenoyl)-sn-glycerol + H2O => 2-(5Z,8Z,11Z,14Z)-eicosatetraenoylglycerol + octadecanoate + H+ (RHEA:38508)
2. 1,2-di-(9Z-octadecenoyl)-sn-glycerol + H2O => 2-(9Z)-octadecenoylglycerol + (9Z)-octadecenoate + H+ (RHEA:38512)
3. H2O + 1-(9Z-octadecenoyl)-2-(5Z,8Z,11Z,14Z-eicosatetraenoyl)-sn-glycerol => 2-(5Z,8Z,11Z,14Z)-eicosatetraenoylglycerol + (9Z)-octadecenoate + H+ (RHEA:38516)
4. H2O + 1-(9Z-octadecenoyl)-2-octadecanoyl-sn-glycerol => H+ + (9Z)-octadecenoate + 2-octadecanoyl-sn-glycerol (RHEA:38520)
5. H2O + 1-(9Z-octadecenoyl)-2-(9Z,12Z-octadecadienoyl)-sn-glycerol => (9Z)-octadecenoate + 2-(9Z,12Z-octadecadienoyl)-sn-glycerol + H+ (RHEA:38524)
6. 1-(9Z)-octadecenoyl-2-O-(5Z,8Z,11Z,14Z)-eicosatetraenyl-sn-glycerol + H2O => 2-O-(5Z,8Z,11Z,14Z)-eicosatetraenylglycerol + H+ + (9Z)-octadecenoate (RHEA:38528)

Together, these records describe DAGLA (Diacylglycerol lipase-alpha, Q9Y4D2), Homo sapiens.